Apoptosis
KEGG reference pathway map04210
Class: Cellular Processes > Cell growth and death

Apoptosis is a genetically programmed process for the elimination of damaged or redundant cells by activation of caspases (aspartate-specific cysteine proteases). The onset of apoptosis is controlled by numerous interrelating processes. The 'extrinsic' pathway involves stimulation of members of the tumor necrosis factor (TNF) receptor subfamily, such as TNFRI, CD95/Fas or TRAILR (death receptors), located at the cell surface, by their specific ligands, such as TNF-alpha, FasL or TRAIL, respectively. The 'intrinsic' pathway is activated mainly by non-receptor stimuli, such as DNA damage, ER stress, metabolic stress, UV radiation or growth-factor deprivation. The central event in the 'intrinsic' pathway is the mitochondrial outer membrane permeabilization (MOMP), which leads to the release of cytochrome c. These two pathways converge at the level of effector caspases, such as caspase-3 and caspase-7. The third major pathway is initiated by the constituents of cytotoxic granules (e.g. Perforin and Granzyme B) that are released by CTLs (cytotoxic T-cells) and NK (natural killer) cells. Granzyme B, similarly to the caspases, cleaves its substrates after aspartic acid residues, suggesting that this protease has the ability to activate members of the caspase family directly. It is the balance between the pro-apoptotic and anti-apoptotic signals that eventually determines whether cells will undergo apoptosis, survive or proliferate. TNF family of ligands activates anti-apoptotic or cell-survival signals as well as apoptotic signals. NGF and Interleukin-3 promotes the survival, proliferation and differentiation of neurons or hematopoietic cells, respectively. Withdrawal of these growth factors leads to cell death, as described above.

Interactions and regulation:
* Key: -> activation, -| inhibition, => induced expression, =| repressed expression, --- binding, -+- dissociation, ..> indirect effect, -/- lost interaction, ... state change.
* TNFSF10 -> TNFRSF10A_B
* TNFRSF10A_B -> FADD
* FADD -> CASP8; CASP10
* CASP10 -> BID
* CASP8 -> CASP6; CASP3; CASP7; BID
* CASP6 -| LMNA/LMNB; ACTB_G1
* CASP7 -| PARP1/PARP2/PARP3_4; ACTB_G1
* CASP3 -| SPTAN; PARP1/PARP2/PARP3_4; DFFA; ACTB_G1
* TNFSF6 -> TNFRSF6
* TNFRSF6 -> FADD; DAXX
* DAXX -> MAP3K5
* MAP3K5 -> JNK (phosphorylation)
* JNK -| BCL2L1; BCL2 (phosphorylation)
* JNK -> BID
* JNK -> BAD; JUN; FOS (phosphorylation)
* BAD -| BCL2
* BCL2 -| BAX; BAK
* BCL2L1 -| BAX; BAK
* FOS => TP53; TNFRSF6; TNFSF6; BCL2L11; HRK
* JUN => TP53; TNFRSF6; TNFSF6; BCL2L11; HRK
* CFLAR -| CASP8; CASP10
* the complex of TRAF2 + ERN1 -> MAP3K5
* EIF2AK3 phosphorylates EIF2S1
* EIF2S1 -> ATF4
* ATF4 => DDIT3
* DDIT3 -| BCL2L1; BCL2 (indirect effect)
* Calcium cation -> CAPN1/CAPN2
* CAPN1/CAPN2 -> CASP12
* CASP12 -> CASP3; CASP7
* NOL3 =| CASP8
* GZMB -| TUBA; MCL1; LMNA/LMNB; PARP1/PARP2/PARP3_4; DFFA
* GZMB -> CASP3; CASP7; CASP8; BID
* TNF -> TNFRSF1A
* TNFRSF1A -> the complex of FADD + TRADD; the complex of TRAF2 + RIPK1 + TRADD
* the complex of FADD + TRADD -> CASP8; CASP10
* TRAF2 -> DAB2IP; MAP3K14
* DAB2IP -> MAP3K5
* MAP3K14 -> IKBKA/IKBKB/IKBKG (phosphorylation)
* IKBKA/IKBKB/IKBKG phosphorylates NFKBIA
* NFKBIA -+- NFKB1/RELA
* NFKB1/RELA => PTPN13; CFLAR; BIRC2_3/XIAP/BIRC5; GADD45; TRAF1/TRAF2; BCL2L1; BCL2A1
* the complex of CASP2 + LRDD -> BID
* CTSB group (CTSB, CTSC, CTSD, CTSF, CTSH, CTSK, CTSL, CTSO, CTSS, CTSL2, CTSW, CTSZ) -| BCL2L1; BCL2; BIRC2_3/XIAP/BIRC5
* CTSB group -> BID
* BIRC2_3/XIAP/BIRC5 -| CASP9; CASP3; CASP7
* CASP9 -| PARP1/PARP2/PARP3_4
* CASP9 -> CASP6; CASP3; CASP7
* MCL1 -| BCL2L11
* BCL2L11 -| BCL2L1; BCL2
* BCL2L11 -> BAX
* DIABLO -| BIRC2_3/XIAP/BIRC5
* SEPT4 -| BIRC2_3/XIAP/BIRC5
* HTRA2 -| BIRC2_3/XIAP/BIRC5
* ATM -> TP53 (phosphorylation)
* TP53 => BAK; BAX; LRDD; BID; APAF1; TP53AIP1; TNFRSF6; TNFRSF10A_B; BBC3; PMAIP1
* PMAIP1 -| BCL2; BCL2L1
* BBC3 -| BCL2; BCL2L1
* CYC -> CASP9
* CYC --- APAF1
* APAF1 -> CASP9
* NGFB -> NTRK1
* NTRK1 -> PIK3CA_B_D/PIK3R1_2_3; HRAS/KRAS/NRAS (indirect effect)
* HRAS/KRAS/NRAS -> RAF1
* RAF1 -> MAP2K1/MAP2K2 (phosphorylation)
* MAP2K1/MAP2K2 -> ERK (phosphorylation)
* ERK => BCL2 (indirect effect)
* PIK3CA_B_D/PIK3R1_2_3 -> Phosphatidylinositol-3,4,5-trisphosphate
* Phosphatidylinositol-3,4,5-trisphosphate -> PDPK1
* PDPK1 -> AKT (phosphorylation)
* AKT -| BAD (phosphorylation)
* AKT -> IKBKA/IKBKB/IKBKG (phosphorylation)
* IL3 -> IL3RA/CSF2RB
* IL3RA/CSF2RB -> HRAS/KRAS/NRAS
* IL3RA/CSF2RB -> PIK3CA_B_D/PIK3R1_2_3 (indirect effect)

Orthologs on the map:
* phosphatidylinositol-4,5-bisphosphate 3-kinase catalytic subunit alpha/beta/delta (PIK3CA_B_D, K00922) [EC 2.7.1.153]: human PIK3CA, PIK3CB, PIK3CD, PIK3CG
* endonuclease G, mitochondrial (ENDOG, K01173): human ENDOG; budding yeast NUC1
* cathepsin C (CTSC, K01275) [EC 3.4.14.1]: human CTSC
* granzyme B (GZMB, K01353) [EC 3.4.21.79]: human GZMB
* cathepsin B (CTSB, K01363) [EC 3.4.22.1]: human CTSB
* cathepsin L (CTSL, K01365) [EC 3.4.22.15]: human CTSL
* cathepsin H (CTSH, K01366) [EC 3.4.22.16]: human CTSH
* calpain-1 (CAPN1, K01367) [EC 3.4.22.52]: human CAPN1
* cathepsin S (CTSS, K01368) [EC 3.4.22.27]: human CTSS
* cathepsin K (CTSK, K01371) [EC 3.4.22.38]: human CTSK
* cathepsin F (CTSF, K01373) [EC 3.4.22.41]: human CTSF
* cathepsin O (CTSO, K01374) [EC 3.4.22.42]: human CTSO
* cathepsin V (CTSL2, CTSV, K01375) [EC 3.4.22.43]: human CTSV
* cathepsin D (CTSD, K01379) [EC 3.4.23.5]: human CTSD
* apoptotic protease-activating factor (APAF1, K02084): human APAF1
* Bcl-2-antagonist of cell death (BAD, K02158): human BAD
* apoptosis regulator BAX (BAX, K02159): human BAX
* apoptosis regulator Bcl-2 (BCL2, K02161): human BCL2
* hematopoietic Bcl-2-related protein A1 (BCL2A1, K02162): human BCL2A1
* caspase 2 (CASP2, K02186) [EC 3.4.22.55]: human CASP2
* caspase 3 (CASP3, K02187) [EC 3.4.22.56]: human CASP3
* death-associated protein 6 (DAXX, K02308): human DAXX
* DNA fragmentation factor, 45 kD, alpha subunit (DFFA, DFF45, K02310): human DFFA
* DNA fragmentation factor, 40 kD, beta subunit (DFFB, DFF40, K02311) [EC 3.-.-.-]: human DFFB
* FAS-associated death domain protein (FADD, K02373): human FADD
* tyrosine-protein phosphatase non-receptor type 13 (PTPN13, FAP-1, K02374): human PTPN13
* activator of apoptosis harakiri (HRK, K02512): human HRK
* myeloid leukemia cell differntiation protein MCL-1 (MCL1, K02539): human MCL1
* nuclear factor NF-kappa-B p105 subunit (NFKB1, K02580): human NFKB1
* nerve growth factor, beta (NGFB, K02582): human NGF
* phosphoinositide-3-kinase regulatory subunit alpha/beta/delta (PIK3R1_2_3, K02649): human P3R3URF-PIK3R3, PIK3R5, PIK3R1, PIK3R2, PIK3R3
* GTPase HRas (HRAS, K02833): human HRAS
* receptor-interacting serine/threonine-protein kinase 1 (RIPK1, RIP1, K02861) [EC 2.7.11.1]: human RIPK1
* tumor necrosis factor superfamily, member 2 (TNF, TNFA, K03156): human TNF
* tumor necrosis factor receptor superfamily member 1A (TNFRSF1A, TNFR1, K03158): human TNFRSF1A
* tumor necrosis factor receptor type 1-associated DEATH domain protein (TRADD, K03171): human TRADD
* TNF receptor-associated factor 1 (TRAF1, K03172): human TRAF1
* TNF receptor-associated factor 2 (TRAF2, K03173) [EC 2.3.2.27]: human TRAF2
* neurotrophic tyrosine kinase receptor type 1 (NTRK1, TRKA, K03176) [EC 2.7.10.1]: human NTRK1
* translation initiation factor 2 subunit 1 (EIF2S1, K03237): human EIF2S1; budding yeast SUI2
* calpain-2 (CAPN2, K03853) [EC 3.4.22.53]: human CAPN2
* RAF proto-oncogene serine/threonine-protein kinase (RAF1, K04366) [EC 2.7.11.1]: human RAF1
* mitogen-activated protein kinase kinase 1 (MAP2K1, MEK1, K04368) [EC 2.7.12.2]: human MAP2K1
* mitogen-activated protein kinase kinase 2 (MAP2K2, MEK2, K04369) [EC 2.7.12.2]: human MAP2K2
* mitogen-activated protein kinase 1/3 (ERK, MAPK1_3, K04371) [EC 2.7.11.24]: human MAPK1, MAPK3; budding yeast FUS3, KSS1
* cyclic AMP-dependent transcription factor ATF-4 (ATF4, CREB2, K04374): human ATF4
* proto-oncogene protein c-fos (FOS, K04379): human FOS
* tumor necrosis factor ligand superfamily member 6 (TNFSF6, FASL, K04389): human FASLG
* tumor necrosis factor receptor superfamily member 6 (TNFRSF6, FAS, K04390): human FAS
* caspase 6 (CASP6, K04396) [EC 3.4.22.59]: human CASP6
* caspase 7 (CASP7, K04397) [EC 3.4.22.60]: human CASP7
* caspase 8 (CASP8, K04398) [EC 3.4.22.61]: human CASP8
* caspase 9 (CASP9, K04399) [EC 3.4.22.62]: human CASP9
* caspase 10 (CASP10, K04400) [EC 3.4.22.63]: human CASP10
* growth arrest and DNA-damage-inducible protein (GADD45, K04402): human GADD45G, GADD45A, GADD45B
* mitogen-activated protein kinase kinase kinase 5 (MAP3K5, ASK1, K04426) [EC 2.7.11.25]: human MAP3K5
* mitogen-activated protein kinase 8/9/10 (c-Jun N-terminal kinase) (JNK, K04440) [EC 2.7.11.24]: human MAPK8, MAPK9, MAPK10
* transcription factor AP-1 (JUN, K04448): human JUN
* tumor protein p53 (TP53, P53, K04451): human TP53
* DNA damage-inducible transcript 3 (DDIT3, CHOP, K04452): human DDIT3
* RAC serine/threonine-protein kinase (AKT, K04456) [EC 2.7.11.1]: human AKT3, AKT1, AKT2
* mitogen-activated protein kinase kinase kinase 14 (MAP3K14, NIK, K04466) [EC 2.7.11.25]: human MAP3K14
* inhibitor of nuclear factor kappa-B kinase subunit alpha (IKBKA, IKKA, K04467) [EC 2.7.11.10]: human CHUK
* Bcl-2-like 1 (apoptosis regulator Bcl-X) (BCL2L1, bcl-xL, K04570): human BCL2L1
* tumor necrosis factor ligand superfamily member 10 (TNFSF10, TRAIL, K04721): human TNFSF10
* tumor necrosis factor receptor superfamily member 10A/B (TNFRSF10A_B, TRAILR1_2, K04722): human TNFRSF10D, TNFRSF10C, TNFRSF10B, TNFRSF10A
* CASP8 and FADD-like apoptosis regulator (CFLAR, FLIP, K04724): human CFLAR
* E3 ubiquitin-protein ligase XIAP (XIAP, BIRC4, K04725) [EC 2.3.2.27]: human XIAP
* BH3 interacting domain death agonist (BID, K04726): human BID
* apoptosis-inducing factor 1 (AIFM1, PDCD8, K04727) [EC 1.-.-.-]: human AIFM1
* serine-protein kinase ATM (ATM, TEL1, K04728) [EC 2.7.11.1]: human ATM; budding yeast TEL1
* NF-kappa-B inhibitor alpha (NFKBIA, K04734): human NFKBIA
* transcription factor p65 (RELA, K04735): human RELA
* interleukin 3 (IL3, K04736): human IL3
* interleukin 3 receptor alpha (IL3RA, CD123, K04737): human IL3RA
* cytokine receptor common subunit beta (CSF2RB, IL3RB, K04738): human CSF2RB
* caspase 12 (CASP12, K04741) [EC 3.4.22.-]: human CASP12
* inositol 1,4,5-triphosphate receptor type 1 (ITPR1, K04958): human ITPR1
* inositol 1,4,5-triphosphate receptor type 2 (ITPR2, K04959): human ITPR2
* inositol 1,4,5-triphosphate receptor type 3 (ITPR3, K04960): human ITPR3
* actin beta/gamma 1 (ACTB_G1, K05692): human ACTB, ACTG1
* spectrin alpha, non-erythrocytic (fodrin) (SPTAN, K06114): human SPTAN1
* 3-phosphoinositide dependent protein kinase-1 (PDPK1, K06276) [EC 2.7.11.1]: human PDPK1; budding yeast PKH3, PKH1, PKH2
* inhibitor of nuclear factor kappa-B kinase subunit beta (IKBKB, IKKB, K07209) [EC 2.7.11.10]: human IKBKB
* inhibitor of nuclear factor kappa-B kinase subunit gamma (IKBKG, IKKG, K07210): human IKBKG
* tubulin alpha (TUBA, K07374): human TUBA1B, TUBA3E, TUBA3D, TUBA8, TUBA4A, TUBA3C, TUBA1A, TUBAL3, TUBA4B, TUBA1C; budding yeast TUB1, TUB3
* lamin B (LMNB, K07611): human LMNB1, LMNB2
* perforin 1 (PRF1, K07818): human PRF1
* GTPase KRas (KRAS, KRAS2, K07827): human KRAS; budding yeast RAS2, RAS1
* GTPase NRas (NRAS, K07828): human NRAS
* cathepsin X (CTSZ, K08568) [EC 3.4.18.1]: human CTSZ
* cathepsin W (CTSW, K08569) [EC 3.4.22.-]: human CTSW
* HtrA serine peptidase 2 (HTRA2, PRSS25, K08669) [EC 3.4.21.108]: human HTRA2
* baculoviral IAP repeat-containing protein 5 (BIRC5, K08731): human BIRC5
* cytochrome c (CYC, K08738): human CYCS; budding yeast CYC7, CYC1
* serine/threonine-protein kinase/endoribonuclease IRE1 (ERN1, K08852) [EC 2.7.11.1, 3.1.26.-]: human ERN1; budding yeast IRE1
* eukaryotic translation initiation factor 2-alpha kinase 3 (EIF2AK3, PERK, K08860) [EC 2.7.11.1]: human EIF2AK3
* leucine-rich repeats and death domain-containing protein (LRDD, PIDD, K10130): human PIDD1
* phorbol-12-myristate-13-acetate-induced protein 1 (PMAIP1, NOXA, K10131): human PMAIP1
* Bcl-2-binding component 3 (BBC3, PUMA, K10132): human BBC3
* diablo (DIABLO, SMAC, K10522): human DIABLO
* protein mono-ADP-ribosyltransferase 3/4 (PARP3_4, K10798) [EC 2.4.2.-]: human PARP2, PARP3, PARP1, PARP4
* lamin A/C (LMNA, K12641): human LMNA
* p53-regulated apoptosis-inducing protein 1 (TP53AIP1, K13773): human TP53AIP1
* Bcl-2 homologous antagonist/killer (BAK, BAK1, K14021): human BAK1
* baculoviral IAP repeat-containing protein 2/3 (BIRC2_3, K16060): human BIRC2, BIRC3
* Bcl-2-like protein 11 (BCL2L11, BIM, K16341): human BCL2L11
* septin 4 (SEPT4, K16943): human SEPTIN4
* disabled homolog 2-interacting protein (DAB2IP, AIP1, K19901): human DAB2IP
* poly [ADP-ribose] polymerase 1 (PARP1, K24070) [EC 2.4.2.30]: human PARP1
* poly [ADP-ribose] polymerase 2 (PARP2, K28005) [EC 2.4.2.30]: human PARP2
* nucleolar protein 3 (NOL3, ARC, K28177): human NOL3

Compounds:
* Hydrogen peroxide (C00027)
* Calcium cation (C00076)
* Sphingosine (C00319)
* Phosphatidylinositol-3,4,5-trisphosphate (C05981)

Network elements (human):
* Intrinsic apoptotic pathway (N00098)
* Extrinsic apoptotic pathway (N00145)
* Crosstalk between extrinsic and intrinsic apoptotic pathways (N00146)
* mGluR5-Ca2+ -apoptotic pathway (N00984)
* FAS-JNK signaling pathway (N01056)

Related pathways:
* MAPK signaling pathway (map04010)
* Calcium signaling pathway (map04020)
* NF-kappa B signaling pathway (map04064)
* p53 signaling pathway (map04115)
* Protein processing in endoplasmic reticulum (map04141)
* PI3K-Akt signaling pathway (map04151)
* Natural killer cell mediated cytotoxicity (map04650)
* TNF signaling pathway (map04668)

Cross-references:
* GO: 0006915

References:
* Savitskaya MA and Onishchenko GE. Mechanisms of Apoptosis. Biochemistry (Mosc) 80:1393-417 (2015) doi:10.1134/S0006297915110012
* Schleich K and Lavrik IN. Mathematical modeling of apoptosis. Cell Commun Signal 11:44 (2013) doi:10.1186/1478-811X-11-44
* Lavrik I et al. Death receptor signaling. J Cell Sci 118:265-7 (2005) doi:10.1242/jcs.01610
* Jin Z and El-Deiry WS. Overview of cell death signaling pathways. Cancer Biol Ther 4:139-63 (2005) doi:10.4161/cbt.4.2.1508
* Benn SC and Woolf CJ. Adult neuron survival strategies--slamming on the brakes. Nat Rev Neurosci 5:686-700 (2004) doi:10.1038/nrn1477
* Orrenius S et al. Regulation of cell death: the calcium-apoptosis link. Nat Rev Mol Cell Biol 4:552-65 (2003) doi:10.1038/nrm1150
* Clarke P and Tyler KL. Apoptosis in animal models of virus-induced disease. Nat Rev Microbiol 7:144-55 (2009) doi:10.1038/nrmicro2071
* Wen X et al. Caspase-mediated programmed cell death pathways as potential therapeutic targets in cancer. Cell Prolif 45:217-24 (2012) doi:10.1111/j.1365-2184.2012.00814.x
* Shalini S et al. Old, new and emerging functions of caspases. Cell Death Differ 22:526-39 (2015) doi:10.1038/cdd.2014.216
* Philchenkov A. Caspases: potential targets for regulating cell death. J Cell Mol Med 8:432-44 (2004) doi:10.1111/j.1582-4934.2004.tb00468.x
* Stroh C and Schulze-Osthoff K. Death by a thousand cuts: an ever increasing list of caspase substrates. Cell Death Differ 5:997-1000 (1998) PMID:9894605
* Safa AR. c-FLIP, a master anti-apoptotic regulator. Exp Oncol 34:176-84 (2012)
* Jeong SY and Seol DW. The role of mitochondria in apoptosis. BMB Rep 41:11-22 (2008) doi:10.5483/bmbrep.2008.41.1.011
* Parsons MJ and Green DR. Mitochondria in cell death. Essays Biochem 47:99-114 (2010) doi:10.1042/bse0470099
* Strasser A. The role of BH3-only proteins in the immune system. Nat Rev Immunol 5:189-200 (2005) doi:10.1038/nri1568
* Schonthal AH. Endoplasmic reticulum stress: its role in disease and novel prospects for therapy. Scientifica (Cairo) 2012:857516 (2012) doi:10.6064/2012/857516
* Malhi H and Kaufman RJ. Endoplasmic reticulum stress in liver disease. J Hepatol 54:795-809 (2011) doi:10.1016/j.jhep.2010.11.005
* Malhotra JD and Kaufman RJ. The endoplasmic reticulum and the unfolded protein response. Semin Cell Dev Biol 18:716-31 (2007) doi:10.1016/j.semcdb.2007.09.003
* Wu J and Kaufman RJ. From acute ER stress to physiological roles of the Unfolded Protein Response. Cell Death Differ 13:374-84 (2006) doi:10.1038/sj.cdd.4401840
* Repnik U et al. Lysosomes and lysosomal cathepsins in cell death. Biochim Biophys Acta 1824:22-33 (2012) doi:10.1016/j.bbapap.2011.08.016
* Cesen MH et al. Lysosomal pathways to cell death and their therapeutic applications. Exp Cell Res 318:1245-51 (2012) doi:10.1016/j.yexcr.2012.03.005
* Dashzeveg N and Yoshida K. Cell death decision by p53 via control of the mitochondrial membrane. Cancer Lett 367:108-12 (2015) doi:10.1016/j.canlet.2015.07.019
* Bouchier-Hayes L and Green DR. Caspase-2: the orphan caspase. Cell Death Differ 19:51-7 (2012) doi:10.1038/cdd.2011.157
* Baptiste-Okoh N et al. A role for caspase 2 and PIDD in the process of p53-mediated apoptosis. Proc Natl Acad Sci U S A 105:1937-42 (2008) doi:10.1073/pnas.0711800105
* Aggarwal BB. Signalling pathways of the TNF superfamily: a double-edged sword. Nat Rev Immunol 3:745-56 (2003) doi:10.1038/nri1184
* Steelman LS et al. JAK/STAT, Raf/MEK/ERK, PI3K/Akt and BCR-ABL in cell cycle progression and leukemogenesis. Leukemia 18:189-218 (2004) doi:10.1038/sj.leu.2403241
* Dragovich T et al. Signal transduction pathways that regulate cell survival and cell death. Oncogene 17:3207-13 (1998) PMID:9916983
* Sofroniew MV et al. Nerve growth factor signaling, neuroprotection, and neural repair. Annu Rev Neurosci 24:1217-81 (2001) doi:10.1146/annurev.neuro.24.1.1217
* Kristiansen M and Ham J. Programmed cell death during neuronal development: the sympathetic neuron model. Cell Death Differ 21:1025-35 (2014) doi:10.1038/cdd.2014.47
* Logue SE and Martin SJ. Caspase activation cascades in apoptosis. Biochem Soc Trans 36:1-9 (2008) doi:10.1042/BST0360001
* Boivin WA et al. Intracellular versus extracellular granzyme B in immunity and disease: challenging the dogma. Lab Invest 89:1195-220 (2009) doi:10.1038/labinvest.2009.91
* Cullen SP et al. Granzymes in cancer and immunity. Cell Death Differ 17:616-23 (2010) doi:10.1038/cdd.2009.206
* PubMed ids linked to this entry: 11520933, 12838338, 12949498, 14737178, 15322527, 15601572, 15654015, 15719025, 15725726, 16397578, 18023214, 18208375, 18238895, 18304445, 19148180, 19770840, 20075940, 20533903, 21145844, 21914490, 22075987, 22429822, 22465226, 23070002, 23803157, 24278747, 24769728, 25526085, 26231733, 26615431, 36652128, 9894605, 9916983
